Mycolic acid biosynthesis, meromycolic acid + alpha-carboxyacyl-CoA + trehalose => TMM => TDM/mAGP/GMM
KEGG module M00887
Class: Pathway modules > Lipid metabolism > Fatty acid metabolism

## Reaction steps
1) Very-long-chain acyl-CoA => Very-long-chain alpha-carboxyacyl-CoA. ATP + Very-long-chain acyl-CoA + HCO3- <=> ADP + Orthophosphate + Very-long-chain alpha-carboxyacyl-CoA (R13256, EC 6.4.1.-); catalysed by acetyl-CoA/propionyl-CoA/long-chain acyl-CoA carboxylase, biotin carboxylase, biotin carboxyl carrier protein (bccA, pccA, K11263), long-chain acyl-CoA carboxylase carboxyl transferase subunit (accD4, K27093), propionyl-CoA/long-chain acyl-CoA carboxylase carboxyl transferase subunit (accD5, K27094), acyl-CoA carboxylase epsilon subunit (accE5, accE, K27095).
2) New starting compound: Meromycolic acid => Meromycoloyl-[acp Pks13]. ATP + Meromycolic acid + Acyl-carrier protein <=> AMP + Diphosphate + Meromycoloyl-[acp Pks13] (R13274, EC 6.2.1.-); catalysed by fatty acyl-AMP ligase FadD32 (fadD32, K12428).
3) Meromycoloyl-[acp Pks13] + Very-long-chain alpha-carboxyacyl-CoA + alpha,alpha-Trehalose => Trehalose mycolic-beta-ketoester. Meromycoloyl-[acp] + Very-long-chain alpha-carboxyacyl-CoA + alpha,alpha-Trehalose <=> Trehalose mycolic-beta-ketoester + CoA + CO2 + Acyl-carrier protein (R13275); catalysed by polyketide synthase 13 (pks13, K12437).
4) Trehalose mycolic-beta-ketoester => Trehalose monomycolate. Trehalose monomycolate + NADP+ <=> Trehalose mycolic-beta-ketoester + NADPH + H+ (R13276); catalysed by mycolic acid reductase (cmrA, K27306).
5) Trehalose monomycolate => Trehalose dimycolate. 2 Trehalose monomycolate <=> alpha,alpha-Trehalose + Trehalose dimycolate (R13277, EC 2.3.1.122); catalysed by diacylglycerol O-acyltransferase / trehalose O-mycolyltransferase / mycolyltransferase Ag85 (fbp, K18851).
6) From the product of step 4: Trehalose monomycolate => mAGP. Trehalose monomycolate + AGP <=> alpha,alpha-Trehalose + mAGP (R13278, EC 2.3.1.-); catalysed by diacylglycerol O-acyltransferase / trehalose O-mycolyltransferase / mycolyltransferase Ag85 (fbp, K18851).
7) From the product of step 4: Trehalose monomycolate + D-Glucose => Glucose monomycolate. Trehalose monomycolate + D-Glucose <=> alpha,alpha-Trehalose + Glucose monomycolate (R13280, EC 2.3.1.-); catalysed by diacylglycerol O-acyltransferase / trehalose O-mycolyltransferase / mycolyltransferase Ag85 (fbp, K18851).

## Required orthologs, block by block
1) complex of acetyl-CoA/propionyl-CoA/long-chain acyl-CoA carboxylase, biotin carboxylase, biotin carboxyl carrier protein (bccA, pccA, K11263) + long-chain acyl-CoA carboxylase carboxyl transferase subunit (accD4, K27093) + propionyl-CoA/long-chain acyl-CoA carboxylase carboxyl transferase subunit (accD5, K27094) + acyl-CoA carboxylase epsilon subunit (accE5, accE, K27095)
2) fatty acyl-AMP ligase FadD32 (fadD32, K12428)
3) polyketide synthase 13 (pks13, K12437)
4) mycolic acid reductase (cmrA, K27306)
5) diacylglycerol O-acyltransferase / trehalose O-mycolyltransferase / mycolyltransferase Ag85 (fbp, K18851)

## Logical definition
K11263+K27093+K27094+K27095 K12428 K12437 K27306 K18851

## Organisms with the complete set
* 409 genomes: Bacteria 409
* Including Mycobacterium tuberculosis H37Rv, Mycobacterium tuberculosis H37Rv, Mycobacterium tuberculosis CDC1551, Mycobacterium tuberculosis H37Ra, Mycobacterium tuberculosis F11, Mycobacterium tuberculosis KZN 1435

## Pathways
* Mycolic acid biosynthesis (map00074)
* Metabolic pathways (map01100)

## References
* Takayama K et al. Pathway to synthesis and processing of mycolic acids in Mycobacterium tuberculosis. Clin Microbiol Rev 18:81-101 (2005) doi:10.1128/CMR.18.1.81-101.2005
* Marrakchi H et al. Mycolic acids: structures, biosynthesis, and beyond. Chem Biol 21:67-85 (2014) doi:10.1016/j.chembiol.2013.11.011
* Bazet Lyonnet B et al. Functional reconstitution of the Mycobacterium tuberculosis long-chain acyl-CoA carboxylase from multiple acyl-CoA subunits. FEBS J 284:1110-1125 (2017) doi:10.1111/febs.14046
* Matsunaga I et al. Mycolyltransferase-mediated glycolipid exchange in Mycobacteria. J Biol Chem 283:28835-41 (2008) doi:10.1074/jbc.M805776200
